Kinase: SIK2 (salt inducible kinase 2)
Organism: Homo sapiens
Source: PhosphoSitePlus kinase-substrate dataset
Notation: residue and position, then seven residues on each side, with modifiable residues in lower case

Substrates (8):
- CDK5R1 (cyclin dependent kinase 5 regulatory subunit 1): S91 ENLKKSLsCANLSTF in CDK5_activator (in vivo and in vitro)
- CEP250 (centrosomal protein 250): S2392 AGLHHsLsHsLLAVA (in vivo and in vitro); S2394 LHHsLsHsLLAVAQA (in vivo and in vitro)
- HDAC5 (histone deacetylase 5): S259 FPLRkTAsEPNLKVR (in vivo)
- IRS1 (insulin receptor substrate 1): S794 QHLRLSTsSGRLLyA (in vivo and in vitro, mouse kinase)
- LRP6 (LDL receptor related protein 6): S1490 AILNPPPsPAtERsH (in vivo and in vitro); S1420 YVVHGPAsVPLGYVP (in vivo and in vitro)
- MYLK (myosin light chain kinase): S343 PVLQKTSsSITLQAA in 23ISL (in vivo and in vitro)
- PIK3R1 (phosphoinositide-3-kinase regulatory subunit 1): S154 stLYRtQsSSNLAEL in RhoGAP (in vitro); S541 RISEIIDsRRRLEED in PI3K_P85_iSH2 (in vivo and in vitro)
- SIK2 (salt inducible kinase 2): S90 YQVMETKsMLYLVTE in Pkinase (in vitro); S343 RLKSHRssFPVEQRL (in vitro); S358 DGRQRRPstIAEQTV (in vitro)
